galactosyl2-(glucosyl)2-(heptosyl)3-Kdo2-lipid A-bisphosphate (Salmonella typhimurium) (cpd46246) in ModelSEED biochemistry

formula C155H270N2O83P4, charge -10, mass 3613.696; SMILES CCCCCCCCCCCCCC(=O)O[C@H](CCCCCCCCCCC)CC(=O)O[C@@H]1[C@@H](NC(=O)C[C@@H](CCCCCCCCCCC)OC(=O)CCCCCCCCCCC)[C@H](OC[C@H]2O[C@H](OP(=O)([O-])[O-])[C@H](NC(=O)C[C@H](O)CCCCCCCCCCC)[C@@H](OC(=O)C[C@H](O)CCCCCCCCCCC)[C@@H]2O)O[C@H](CO[C@]2(C(=O)[O-])C[C@@H](O[C@]3(C(=O)[O-])C[C@@H](O)[C@@H](O)[C@@H]([C@H](O)CO)O3)[C@@H](O[C@H]3O[C@H]([C@@H](O)CO)[C@@H](OP(=O)([O-])[O-])[C@H](O[C@@H]4O[C@H]([C@H](O)CO[C@H]5O[C@H]([C@@H](O)CO)[C@@H](O)[C@H](O)[C@@H]5O)[C@@H](OP(=O)([O-])[O-])[C@H](O[C@H]5O[C@H](CO[C@H]6O[C@H](CO)[C@H](O)[C@H](O)[C@H]6O)[C@@H](O)[C@H](O[C@H]6O[C@H](CO)[C@H](O)[C@H](O)[C@H]6O[C@H]6O[C@H](CO)[C@H](O)[C@H](O)[C@H]6O)[C@H]5O)[C@@H]4O)[C@@H]3O)[C@@H]([C@H](O)CO)O2)[C@H]1OP(=O)([O-])[O-]; InChIKey DNFPUONWCBGXPM-UQEOJWQGSA-D

MetaCyc CPD-24559

Formed in:
- UDP-D-galactopyranose + galactosyl-(1->3)-[galactosyl-(1->6)]-glucosyl-(1->3)-(heptosyl)3-Kdo2-lipid A-bisphosphate <=> UDP + H+ + galactosyl2-(glucosyl)2-(heptosyl)3-Kdo2-lipid A-bisphosphate (Salmonella typhimurium) (rxn57446)
Consumed in:
- UDP-N-acetylglucosamine + galactosyl2-(glucosyl)2-(heptosyl)3-Kdo2-lipid A-bisphosphate (Salmonella typhimurium) <=> UDP + H+ + core oligosaccharide-lipid A (Salmonella typhimurium) (rxn59397)